# Sugetriol
KEGG compound C17502

Properties:
  Formula: C15H24O3
  Exact mass: 252.1725
  Mol weight: 252.35

Cross-references:
  PubChem: 96023848
  ChEBI: 81138
  NIKKAJI: J474.497G
